Reactions and enzymes of one metabolic pathway
1. hexadecanal + NADP+ = 2-trans-hexadecenal + NADPH + H+
   enzyme: 2-hexadecenal reductase (EC 1.3.1.27)
   note: natural substrates
   ids: KEGG R02463; MetaCyc 2-HEXADECENAL-REDUCTASE-RXN; BRENDA BR36808
2. a ceramide + H2O = a carboxylate + sphingosine
   enzyme: ceramidase (EC 3.5.1.23) [Homo sapiens ACER1, ACER2, ACER3, ASAH1, ASAH2, NAAA; Mus musculus Acer1, Acer2, Acer3, Asah1, Asah2, Naaa; Arabidopsis thaliana NCER1, NCER2, NCER3, TOD1]
   note: natural substrates
   ids: KEGG R01493,R01494; MetaCyc CERAMIDASE-RXN,RXN-11375; SABIO-RK 1667; BRENDA BR19241,BS116225
3. sphingosine 1-phosphate + H2O = sphingosine + phosphate
   enzyme: no enzyme assigned;  (EC 3.1.3); phosphatidate phosphatase (EC 3.1.3.4) [Homo sapiens LPIN1, LPIN2, LPIN3, PLPP1, PLPP2, PLPP3, PLPP4, PLPP5; Mus musculus Lpin1, Lpin2, Lpin3, Plpp1, Plpp2, Plpp3, Plpp4, Plpp5; Saccharomyces cerevisiae S288C APP1, DPP1, LPP1, PAH1; Escherichia coli K-12 pgpB; Arabidopsis thaliana PAH1, PAH2]; lipid-phosphate phosphatase (EC 3.1.3.76) [Homo sapiens EPHX2; Mus musculus Ephx2]
   note: phosphohydrolase; natural substrates
   ids: KEGG R06521; MetaCyc RXN3DJ-25; SABIO-RK 6097; BRENDA BS380760
4. D-(+)-erythro-sphingosine 1-phosphate = phosphoethanolamine + (2E)-hexadecenal
   enzyme:  (EC 4.1.2); sphinganine-1-phosphate aldolase (EC 4.1.2.27) [Homo sapiens SGPL1; Mus musculus Sgpl1; Saccharomyces cerevisiae S288C DPL1; Arabidopsis thaliana DPL1];  (EC 4.3.2)
   note: natural substrates
   ids: KEGG R06516; MetaCyc RXN3DJ-11230; BRENDA BS416810
Gene names in square brackets are Swiss-Prot proteins with that EC number.

Pathway: sphingosine metabolism (BRENDA pathway; reactions matched in BKMS-react)